EC 3.4.21.34: plasma kallikrein

Reaction catalysed:
- Cleaves selectively Arg-|-Xaa and Lys-|-Xaa bonds, including Lys-|-Arg and Arg-|-Ser bonds in (human) kininogen to release bradykinin
Other names: kininogenin; serum kallikrein
Comments:
- Formed from plasma prokallikrein (Fletcher factor) by factor XIIa.
- Activates coagulation factors XII, VII and plasminogen.
- Selective for Arg > Lys in P1, in small molecule substrates.
- Belongs to peptidase family S1.
- Formerly EC 3.4.4.21 and EC 3.4.21.8.
Class: Hydrolases (EC 3.-.-.-) > Acting on peptide bonds (peptidases) (EC 3.4.-.-) > Serine endopeptidases (EC 3.4.21.-)

Swiss-Prot proteins (4 in 4 organisms):
- Bos taurus (Bovine): KLKB1 (Q2KJ63)
- Homo sapiens (Human): KLKB1 (P03952)
- Mus musculus (Mouse): Klkb1 (P26262)
- Rattus norvegicus (Rat): Klkb1 (P14272)
